Relations of Homo sapiens TROAP in Comparative Toxicogenomics Database, through Pathway Commons
This database curates links between chemicals and genes. Its gene-to-gene pairs are inferred by rule, often only because both genes are linked to the same chemical, so the cited papers may not show a direct effect.

TROAP has its expression controlled by INS [PMID 28628672]; NOG [PMID 27188386]; TP53 [PMID 15016801].
TROAP has its state changed by OGA.
TROAP is affected by 2-palmitoylglycerol [PMID 37199045]; 3-isobutyl-1-methyl-7H-xanthine [PMID 28628672]; 5-fluorouracil; Aflatoxin B2 alpha [PMID 30157460]; Arsenic [PMID 25304211]; FR900359 [PMID 37730182]; N(alpha)-methyl-L-tryptophan [PMID 31054353]; N-Nitrosopyrrolidine [PMID 32234424]; Resveratrol [PMID 19167446]; Vanadium [PMID 19000753]; acrylamide [PMID 32763439]; aflatoxin B1 [PMID 32234424]; all-trans-retinoic acid [PMID 15498508, 23724009, 33167477]; benzo[a]pyrene [PMID 30157460]; benzo[a]pyrene diol epoxide I [PMID 20382639]; bis(2-chloroethyl) sulfide [PMID 25102026]; bisphenol A [PMID 25181051, 29275510]; bisphenol F [PMID 28628672]; butanal [PMID 26079696]; caffeine [PMID 35688186]; calcitriol [PMID 21592394]; cobalt dichloride [PMID 19320972]; copper(II) sulfate [PMID 19549813]; coumestrol [PMID 19167446]; dexamethasone [PMID 28628672].
TROAP is affected by diallyl trisulfide [PMID 34995734]; dorsomorphin [PMID 27188386]; doxorubicin [PMID 29803840]; enzyme inhibitor [PMID 23301498]; ethanol [PMID 29432896]; indometacin [PMID 28628672]; leflunomide [PMID 24136188, 28988120]; ozone [PMID 23033980]; palbociclib [PMID 22869556]; paracetamol [PMID 22230336]; perfluorononanoic acid [PMID 32588087]; perfluorooctanoic acid [PMID 36326898]; propanal [PMID 26079696]; sodium arsenite [PMID 29301061]; sunitinib [PMID 31533062]; tamibarotene [PMID 15498508]; temozolomide [PMID 31758290]; testosterone [PMID 21592394]; urethane [PMID 28818685]; valproic acid [PMID 23179753, 26272509, 27188386].